MNXR148197: exo-alpha-sialidase

Reaction: N-acetylneuraminate + beta-D-Galactosyl-1,4-beta-D-glucosylceramide = GM3 + H2O
Not balanced or not checked.
Compounds:
- N-acetylneuraminate (MNXM1106046; chebi:35418), C11H18NO9, charge -1, SMILES CC(=O)N[C@H]1[C@H]([C@H](O)[C@H](O)CO)OC(O)(C(=O)[O-])C[C@@H]1O
- beta-D-Galactosyl-1,4-beta-D-glucosylceramide (MNXM732111; sabiorkM:5507), C31H56NO13*, charge 0, SMILES [*]C(=O)NC(COC1OC(CO)C(OC2OC(CO)C(O)C(O)C2O)C(O)C1O)C(O)C=CCCCCCCCCCCCCC
- GM3 (MNXM737638; sabiorkM:7523), C42H73N2O21*, charge 0, SMILES [*]C(=O)NC(COC1OC(CO)C(OC2OC(CO)C(O)C(OC3(C(=O)O)CC(O)C(NC(C)=O)C(C(O)C(O)CO)O3)C2O)C(O)C1O)C(O)C=CCCCCCCCCCCCCC
- H2O (WATER; mnx:WATER), H2O, charge 0, SMILES [H]O[H]
EC numbers: 3.2.1.18 (exo-alpha-sialidase)

The same reaction in each source database:
- SABIO-RK 3283: N-Acetylneuraminate + beta-D-Galactosyl-1,4-beta-D-glucosylceramide = H2O + GM3
